# tRNA (cytidine/uridine-2'-O-)-methyltransferase
KEGG ortholog K03216
Symbol: trmL, cspR
EC: 2.1.1.207

## Functional classification
KEGG Orthology (KO) > Brite Hierarchies > Protein families: genetic information processing > Transfer RNA biogenesis
Enzymes > 2. Transferases > 2.1  Transferring one-carbon groups > 2.1.1  Methyltransferases > 2.1.1.207  tRNA (cytidine34-2'-O)-methyltransferase
Transfer RNA biogenesis > Prokaryotic type > tRNA modification factors > Methyltransferases

## Genes in model organisms
Arabidopsis thaliana (thale cress): AGL26
Escherichia coli K-12 MG1655: trmL
Bacillus subtilis subsp. subtilis 168: cspR
Oryza sativa japonica (Japanese rice): 4345983
Mycobacterium tuberculosis H37Rv: spoU
Pseudomonas aeruginosa PAO1: PA5127
Synechocystis sp. PCC 6803: slr0992

## Cross-references
COG: COG0219

## References
Benitez-Paez A et al. YibK is the 2'-O-methyltransferase TrmL that modifies the wobble nucleotide in Escherichia coli tRNA(Leu) isoacceptors. RNA 16:2131-43 (2010) doi:10.1261/rna.2245910
